MNXR187463: reaction in the MetaNetX namespace

Reaction: 4-hydroxybenzoyl-5'-AMP + ACP = O-[S-(4-hydroxybenzyl)pantetheine-4'-phosphoryl]serine residue + AMP
Not balanced or not checked.
Compounds:
- 4-hydroxybenzoyl-5'-AMP (MNXM146972; chebi:86435), C17H17N5O9P, charge -1, SMILES NC1=NC=NC2=C1N=CN2[C@@H]1O[C@H](COP(=O)([O-])OC(=O)C2=CC=C(O)C=C2)[C@@H](O)[C@H]1O
- ACP (MNXM740696; seedM:cpd11493)
- O-[S-(4-hydroxybenzyl)pantetheine-4'-phosphoryl]serine residue (MNXM166385; chebi:138321), C21H29N3O10PS*2, charge -1, SMILES [*]N[C@@H](COP(=O)([O-])OCC(C)(C)[C@@H](O)C(=O)NCCC(=O)NCCSC(=O)C1=CC=C(O)C=C1)C([*])=O
- AMP (MNXM728294; chebi:456215), C10H12N5O7P, charge -2, SMILES NC1=NC=NC2=C1N=CN2[C@@H]1O[C@H](COP(=O)([O-])[O-])[C@@H](O)[C@H]1O

The same reaction in each source database:
- ModelSEED rxn47477: ACP + 4-hydroxybenzoyl-adenylate = AMP + H+ + 4-Hydroxybenzoyl-pks15
